Polypeptide chain elongation in Aspergillus fumigatus (strain ATCC MYA-4609 / CBS 101355 / FGSC A1100 / Af293) (Neosartorya fumigata)

Class: Protein biosynthesis

Member: Elongation factor G, mitochondrial, gene mef1, UniProt Q4WP57
  Location: Mitochondrion
  Function: Mitochondrial GTPase that catalyzes the GTP-dependent ribosomal translocation step during translation elongation. During this step, the ribosome changes from the pre-translocational (PRE) to the post-translocational (POST) state as the newly formed A-site-bound peptidyl-tRNA and P-site-bound deacylated tRNA move to the P and E sites, respectively. Catalyzes the coordinated movement of the two tRNA molecules, the mRNA and conformational changes in the ribosome.
  Evidence for the pathway: by sequence model
